# RNF20-RNF40-UbE2E1 complex

Organism: Homo sapiens
Source: CORUM
Purification: pull down
Reference: PMID 16307923

In humans, the 600 kDa RNF20/40 complex is the E3 ligase and UbcH6 is the ubiquitin E2-conjugating enzyme for H2B-Lys120 monoubiquitination.

Subunits (3):
- RNF20 (ring finger protein 20): E3 ubiquitin-protein ligase BRE1A
- RNF40 (ring finger protein 40): E3 ubiquitin-protein ligase BRE1B
- UBE2E1 (ubiquitin conjugating enzyme E2 E1): Ubiquitin-conjugating enzyme E2 E1

Synonyms: RNF20/40 complex; Ubiquitin E3 ligase
Functions: nucleus; regulation of DNA-templated transcription; ubiquitin-dependent protein catabolic process; protein ubiquitination; regulation of RNA biosynthetic process
